Organism: Akkermansia muciniphila (strain ATCC BAA-835 / DSM 22959 / JCM 33894 / BCRC 81048 / CCUG 64013 / CIP 107961 / Muc)

Sub-pathway: biotin from 7,8-diaminononanoate
Step 1 of 2: ATP-dependent dethiobiotin synthetase BioD, gene bioD (Amuc_0398), UniProt B2UNC5, EC 6.3.3.3
  (7R,8S)-7,8-diammoniononanoate + CO2 + ATP = (4R,5S)-dethiobiotin + ADP + phosphate + 3 H(+) [RHEA:15805]
  Cofactors: Mg(2+)
  Location: Cytoplasm
  Evidence for the pathway: by sequence model
Step 2 of 2: Biotin synthase, gene bioB (Amuc_0492), UniProt B2UNW0, EC 2.8.1.6
  (4R,5S)-dethiobiotin + (sulfur carrier)-SH + 2 reduced [2Fe-2S]-[ferredoxin] + 2 S-adenosyl-L-methionine = (sulfur carrier)-H + biotin + 2 5'-deoxyadenosine + 2 L-methionine + 2 oxidized [2Fe-2S]-[ferredoxin] [RHEA:22060]
  Cofactors: [4Fe-4S] cluster, [2Fe-2S] cluster
  Function: Catalyzes the conversion of dethiobiotin (DTB) to biotin by the insertion of a sulfur atom into dethiobiotin via a radical-based mechanism.
  Evidence for the pathway: by sequence model

Pathway: biotin biosynthesis (cofactor biosynthesis) in Akkermansia muciniphila (strain ATCC BAA-835 / DSM 22959 / JCM 33894 / BCRC 81048 / CCUG 64013 / CIP 107961 / Muc).
